Pathway figure: Multilevel interaction of the DnaK/DnaJ(HSP70/HSP40) stress-responsive chaperone machine with the central metabolism.
Paper: Multilevel interaction of the DnaK/DnaJ(HSP70/HSP40) stress-responsive chaperone machine with the central metabolism. Fréderic Anglès, et al. Sci Rep. 2017;7:41341. PMC5269706, F1
Text mining of the figure suggests these Homo sapiens genes: ENO4, RPIA, ENO1, MAEA, PTCRA, ENO2, SRC, PRKG1, MAL, ENO3, NDUFAB1, SDHA, RASA1, PAEP, LDHA

Caption: (A) MG1655 Δtig ΔdnaKJ mutant containing plasmid pSE380NcoI vector (−), pSE-AckA, pSE-LdhA, pSE-Lpd, pSE-PykF, pSE-TalB, pSE-csrB or pSE-csrC were grown at 22 °C, serially diluted 10-fold, and spotted on LB ampicillin agar plates with (25 or 100 μM) or without IPTG inducer. Plates were incubated for 1 day at 34 °C or 2 days at 22 °C. (B) Schematic representation of previously identified in vivo DnaK interactors by Calloni and coworkers (2012) within the central metabolic network. Interactors of DnaK are depicted in blue and newly identified suppressors from (A) are highlighted with a dark blue frame. Proteins significantly increased in the ΔdnaK mutant are underlined in green and those significantly decreased in red. Heat-shock proteins are marked with an asterisk. Metabolic network includes the Embden–Meyerhof–Parnas (EMP) pathway, the Pentose Phosphate (PP) pathway, the Entner-Doudoroff (ED) pathway and the Tricarboxylic Acid cycle (TCA cycle). Abbreviations: glucose-6-phosphate (G6P), fructose-6-phosphate (F6P), 6- phosphogluconate (6PG), ribose-5-phosphate (R5P), 2-keto-3-deoxy-6-phospho-gluconate (KDPG), glyceraldehyde-3-phosphate (GAP), 2-phospho-D-glycerate (2-PG), phosphoenolpyruvate (PEP), pyruvate (PYR), acetyl-CoA (AcCoA), acetyl-phosphate (AcP), α-ketoglutarate (α-KG), succinate (Suc), malate (Mal) and oxaloacetate (OXA). (C) Transformants of MG1655 PTetONdnaKJ containing plasmid pSE380NcoI vector, pSE-AckA, pSE-LdhA, pSE-Lpd, pSE-PykF, pSE-TalB, pSE-csrB or pSE-csrC were grown to mid-log phase at 30 °C in LB supplemented with ampicillin and anhydrotetracycline to ensure expression of DnaKJ, serially diluted 10-fold, and spotted on LB ampicillin agar plates with or without IPTG. Note that the anhydrotetracycline inducer was not present in the plates to ensure the repression of the dnaKJ operon. Plates were incubated for 1 day at 30 °C or at 39 °C.
